Organism: Agrobacterium tumefaciens str. C58 (Cereon)
Source: RegPrecise 3
Regulator type: Transcription factor
Regulation mode: activator
Size: 4 genes in 2 operons
Method: comparative genomics reconstruction; positions are relative to the first gene's start codon

Regulated operons:
- Atu0889-PF02583-czcD. Site: TATCTCCAGTCTCTAGAGATA at -20 (score 5.2). Genes: Atu0889: hypothetical protein; PF02583 (Atu0890): hypothetical protein; czcD (Atu0891): Co/Zn/Cd efflux protein.
- cadA. Site: AAGCTCTAGTTGCTAGAGGTG at -59 (score 5.8). Genes: cadA (Atu0843): Lead, cadmium, zinc and mercury transporting ATPase (EC 3.6.3.3).

Regulon: CadR-PbrR regulon
Biological process: Lead resistance; Cadmium resistance
Effector: Lead ion, (Pb2+); Cadmium, ion (Cd2+)
Regulator family: MerR
Regulator locus tag: Atu0888
Regulog: CadR-PbrR - Rhizobiales
